B4galnt2 (MGI:MGI:1342058)
GO-CAM causal activity model. Organism: Mus musculus.

Annotated activities:
- B4galnt2 acts causally upstream of or within UDP-N-acetylglucosamine biosynthetic process (occurs in gut endothelial cell; occurs in intestine epithelium) [mutant phenotype: PMID 8137279]
- B4galnt2 acts causally upstream of or within UDP-N-acetylglucosamine biosynthetic process (occurs in intestine epithelium; occurs in gut endothelial cell) [mutant phenotype: PMID 4031755]
- B4galnt2 acts causally upstream of or within glycoprotein biosynthetic process [mutant phenotype: PMID 9989502]
- B4galnt2 acts causally upstream of or within UDP-N-acetylglucosamine biosynthetic process (occurs in blood vessel endothelium; occurs in blood vessel endothelial cell) [mutant phenotype: PMID 4031755]